Glycan: (Glc)8
KEGG glycan G06112

## Properties
Mass: 1315.2
Composition: (Glc)8

## Cross-references
CCSD
GlyTouCan: G95000GB
JCGGDB: JCGG-STR012184
